Caption: Proposed biosynthetic pathway for capillasterin A (1).
Paper: Capillasterin A, a Novel Pyrano[2,3-f]chromene from the Australian Crinoid Capillaster multiradiatus. Kah Yean Lum, et al. Mar Drugs. 2019 Jan;17(1):26. PMC6356231, F3
Pathway figure: Proposed biosynthetic pathway for capillasterin A (1)
